anthocyanidin sophoroside metabolism

Source: MetaCyc pathway diagram

Processes:
1. UDP-α-D-glucose + delphinidin-3-O-β-D-glucoside => UDP + delphinidin 3-O-sophoroside
   catalysed by: anthocyanidin 3-O-glucoside 2''-O-glucosyltransferase
2. UDP-α-D-glucose + cyanidin-3-O-β-D-glucoside => cyanidin 3-O-sophoroside + UDP
   catalysed by: anthocyanidin 3-O-glucoside 2''-O-glucosyltransferase
3. pelargonidin-3-O-β-D-glucoside + UDP-α-D-glucose => UDP + pelargonidin 3-O-sophoroside
   catalysed by: anthocyanidin 3-O-glucoside 2''-O-glucosyltransferase

Identifier: PWY-5286
